AICDA (Homo sapiens): relations recorded in PhosphoSitePlus

AICDA has its phosphorylation controlled by PRKACA [PMID 16387847, 18417471, 21659520, 26355458].